Participants:
- n x L-ornithine [L-ornithinium(1+)]: CHEBI:46911; formula C5H13N2O2, charge 1; SMILES [NH3+]CCC[C@H]([NH3+])C(=O)[O-]
- n x ATP [ATP(4−)]: CHEBI:30616; formula C10H12N5O13P3, charge -4; SMILES Nc1ncnc2c1ncn2[C@@H]1O[C@H](COP(=O)([O-])OP(=O)([O-])OP(=O)([O-])[O-])[C@@H](O)[C@H]1O
- H2O [water]: CHEBI:15377; formula H2O, charge 0; SMILES O
- N(5)-(L-ornithyl)-[N(5)-(L-ornithyl)]n-1: POLYMER:19361; formula C5H13N2O2(C5H11N2O)n-1, charge (1)(1)n-1; polymer of CHEBI:231429
- n x AMP [adenosine 5'-monophosphate(2−)]: CHEBI:456215; formula C10H12N5O7P, charge -2; SMILES Nc1ncnc2c1ncn2[C@@H]1O[C@H](COP(=O)([O-])[O-])[C@@H](O)[C@H]1O
- n x diphosphate [diphosphate(3−)]: CHEBI:33019; formula HO7P2, charge -3; SMILES O=P([O-])([O-])OP(=O)([O-])O
- n x H(+) [hydron]: CHEBI:15378; formula H, charge 1; SMILES [H+]
Status: approved, chemically balanced.

Enzymes curated in Swiss-Prot (1 proteins, 1 organisms):
- Acinetobacter baumannii (strain AB307-0294): posA, Delta-poly-L-ornithine synthetase (A0A5K6CNB8; physiological direction left-to-right; experimental; PMID:37752201)

Literature: PMID:37752201

These participants make up RHEA:80023: n L-ornithine + n ATP + H2O = N(5)-(L-ornithyl)-[N(5)-(L-ornithyl)]n-1 + n AMP + n diphosphate + n H(+)
